TGFBeta-induced epithelial-to-mesenchymal transition
TGFβ-induced metabolic reprogramming during epithelial-to-mesenchymal transition in cancer. Wan Hua, et al. Cell Mol Life Sci. 2020;77(11):2103-2123. PMC7256023, F1

TGFβ-induced epithelial-to-mesenchymal transition. TGFβ signaling can be activated by TGFβ ligands and activate both canonical (blue) and non-canonical pathways (grey). In the canonical SMAD pathway, TGFβR2 activated TGFβR1 phosphorylates SMAD2 and SMAD3, which subsequently form a complex with SMAD4 and translocate to the nucleus. Upon DNA binding, the SMAD complex activates drivers of EMT (SNAI1/2, ZEB1/2 and TWIST1/2) as well as negative feedback component SMAD7. SMAD7 negative feedback regulates TGFβ signaling via recruiting the E3 ubiquitin ligase SMURF2 to activated TβR1/2 receptors and then targets the receptors for degradation. SMAD-independent activation of PI3K/AKT, RHO and RAS/MAPK pathways by TGFβ are non-canonical effectors also involved in EMT and survival. Cancer cells undergoing EMT lose epithelial properties, including cell–cell adhesion, apical–basal polarity and the decrease expression of epithelial genes, i.e. E-cadherin, ZO-1, laminin-1, occludin, claudin. Subsequently, cancer cells acquire migratory mesenchymal characteristics, involving tight-junction dissociation and increased expression of mesenchymal markers, i.e. N-cadherin, vimentin and fibronectin

Candidate Homo sapiens genes, from OCR of the figure and alias matching: SMURF2, SMAD7, SMAD2, SMAD3, RHO, SMAD4, ZEB2, ZEB1, TWIST1, TWIST2, SNAI1, CDH1, CDH2, TGFBR1
Candidate Mus musculus genes, from OCR of the figure and alias matching: Smurf2, Smad7, ras, Smad2, Smad3, Rho, Smad4, Zeb2, Zeb1, Twist1, Twist2, Snai1, Cdh1, Cdh2, Tgfbr1
